Peptidoglycan biosynthesis in Pelobacter propionicus (strain DSM 2379 / NBRC 103807 / OttBd1)

Class: Cell wall biogenesis

Member: D-alanine--D-alanine ligase, gene ddl (Ppro_3286), UniProt A1AU58, EC 6.3.2.4
  2 D-alanine + ATP = D-alanyl-D-alanine + ADP + phosphate + H(+) [RHEA:11224]
  Cofactors: Mg(2+), Mn(2+)
  Location: Cytoplasm
  Evidence for the pathway: by sequence model
Member: Phospho-N-acetylmuramoyl-pentapeptide-transferase, gene mraY (Ppro_3292), UniProt A1AU64, EC 2.7.8.13
  UDP-N-acetyl-alpha-D-muramoyl-L-alanyl-gamma-D-glutamyl-meso-2,6-diaminopimeloyl-D-alanyl-D-alanine + di-trans,octa-cis-undecaprenyl phosphate = di-trans,octa-cis-undecaprenyl diphospho-N-acetyl-alpha-D-muramoyl-L-alanyl-D-glutamyl-meso-2,6-diaminopimeloyl-D-alanyl-D-alanine + UMP [RHEA:28386]
  Cofactors: Mg(2+)
  Location: Cell inner membrane; Multi-pass membrane protein
  Evidence for the pathway: by sequence model
Member: UDP-N-acetylenolpyruvoylglucosamine reductase, gene murB (Ppro_3287), UniProt A1AU59, EC 1.3.1.98
  UDP-N-acetyl-alpha-D-muramate + NADP(+) = UDP-N-acetyl-3-O-(1-carboxyvinyl)-alpha-D-glucosamine + NADPH + H(+) [RHEA:12248]
  Cofactors: FAD
  Location: Cytoplasm
  Evidence for the pathway: by sequence model
Member: UDP-N-acetylmuramate--L-alanine ligase, gene murC (Ppro_3288), UniProt A1AU60, EC 6.3.2.8
  UDP-N-acetyl-alpha-D-muramate + L-alanine + ATP = UDP-N-acetyl-alpha-D-muramoyl-L-alanine + ADP + phosphate + H(+) [RHEA:23372]
  Location: Cytoplasm
  Function: Cell wall formation.
  Evidence for the pathway: by sequence model
Member: UDP-N-acetylmuramoylalanine--D-glutamate ligase, gene murD (Ppro_3291), UniProt A1AU63, EC 6.3.2.9
  UDP-N-acetyl-alpha-D-muramoyl-L-alanine + D-glutamate + ATP = UDP-N-acetyl-alpha-D-muramoyl-L-alanyl-D-glutamate + ADP + phosphate + H(+) [RHEA:16429]
  Location: Cytoplasm
  Evidence for the pathway: by sequence model
Member: UDP-N-acetylglucosamine--N-acetylmuramyl-(pentapeptide) pyrophosphoryl-undecaprenol N-acetylglucosamine transferase, gene murG (Ppro_3289), UniProt A1AU61, EC 2.4.1.227
  di-trans,octa-cis-undecaprenyl diphospho-N-acetyl-alpha-D-muramoyl-L-alanyl-D-glutamyl-meso-2,6-diaminopimeloyl-D-alanyl-D-alanine + UDP-N-acetyl-alpha-D-glucosamine = di-trans,octa-cis-undecaprenyl diphospho-[N-acetyl-alpha-D-glucosaminyl-(1->4)]-N-acetyl-alpha-D-muramoyl-L-alanyl-D-glutamyl-meso-2,6-diaminopimeloyl-D-alanyl-D-alanine + UDP + H(+) [RHEA:31227]
  Location: Cell inner membrane; Peripheral membrane protein; Cytoplasmic side
  Evidence for the pathway: by sequence model
